MNXR201968: reaction in the MetaNetX namespace

Reaction: S-adenosyl-L-homocysteine + H(+) + vanillate = 3,4-dihydroxybenzoate + S-adenosyl-L-methionine
Mass and charge balanced.

The same reaction in each source database:
- Rhea 73719: 3,4-dihydroxybenzoate + S-adenosyl-L-methionine = vanillate + S-adenosyl-L-homocysteine + H(+)
